Galactarate degradation in Escherichia coli (strain K12)

Class: Carbohydrate acid metabolism

Sub-pathway: D-glycerate from galactarate
Step 1 of 3: Galactarate dehydratase (L-threo-forming), gene garD (b3128), UniProt P39829, EC 4.2.1.42
  galactarate => 5-dehydro-4-deoxy-D-glucarate + H2O [RHEA:16005] PMID:31811683, PMID:9772162
  Cofactors: Fe(2+)
  Function: Catalyzes the dehydration of galactarate to form 5-dehydro-4-deoxy-D-glucarate (5-KDG).
  Evidence for the pathway: experimental (PMID:9772162)
Step 2 of 3: 5-keto-4-deoxy-D-glucarate aldolase, gene garL (b3126), UniProt P23522, EC 4.1.2.20
  5-dehydro-4-deoxy-D-glucarate = 2-hydroxy-3-oxopropanoate + pyruvate [RHEA:27726] PMID:9772162
  2-dehydro-3-deoxy-D-glucarate = 2-hydroxy-3-oxopropanoate + pyruvate [RHEA:10268] PMID:9772162
  D-glyceraldehyde + 3-hydroxypyruvate = 2-dehydro-D-gluconate [RHEA:80043]
  D-glyceraldehyde + pyruvate = 2-dehydro-3-deoxy-L-galactonate [RHEA:80055]
  2-dehydro-3-deoxy-D-gluconate = D-glyceraldehyde + pyruvate [RHEA:35583]
  Cofactors: Mg(2+), Co(2+), Fe(2+), Mn(2+)
  Regulation: Inhibited by acetate, chloride and bromide ions, nitrate, fluoride, cyanide, EDTA and pyrophosphate.
  Evidence for the pathway: experimental (PMID:9772162)
Step 3 of 3: 2-hydroxy-3-oxopropionate reductase, gene garR (b3125), UniProt P0ABQ2, EC 1.1.1.60
  (R)-glycerate + NADP(+) = 2-hydroxy-3-oxopropanoate + NADPH + H(+) [RHEA:18841] PMID:9772162
  (R)-glycerate + NAD(+) = 2-hydroxy-3-oxopropanoate + NADH + H(+) [RHEA:18845] PMID:9772162
  Function: Catalyzes the reduction of tatronate semialdehyde to D-glycerate.
  Evidence for the pathway: experimental (PMID:9772162)
